HHEX: innate immunity interactions
Curated in InnateDB. Organism: Homo sapiens.

EGR1 interacts with HHEX (physical association; HHEX dna). chromatin immunoprecipitation array, monocyte, peripheral blood, PMID 19374776